unm_tm243b (ZFIN:ZDB-GENE-070117-438)
GO-CAM causal activity model. Organism: Danio rerio.

Annotated activities:
- ZDB-GENE-070117-438 acts causally upstream of or within heart jogging [mutant phenotype: PMID 9334285]
- ZDB-GENE-070117-438 acts causally upstream of or within embryonic heart tube morphogenesis [mutant phenotype: PMID 9334285]
- ZDB-GENE-070117-438 acts causally upstream of or within determination of left/right symmetry [mutant phenotype: PMID 9334285]
- ZDB-GENE-070117-438 acts causally upstream of or within heart looping [mutant phenotype: PMID 9334285]